Organism: Homo sapiens

Causal relations, from stimulus to outcome:
1. Host translation inhibitor nsp1 (Replicase polyprotein 1ab, Severe acute respiratory syndrome-related coronavirus) down-regulates the activity of IRF3 (indirect).
  Evidence (PMID 17715225; Homo sapiens): SARS-CoV nsp1 inhibits virus-dependent activation of IRF3 and IRF7.
2. Papain-like proteinase (Replicase polyprotein 1ab, Severe acute respiratory syndrome-related coronavirus) down-regulates the activity of IRF3 by binding.
  Evidence (PMID 17761676; Homo sapiens): PLpro interacts with IRF-3, and inhibits the phosphorylation and nuclear translocation of IRF-3, thereby disrupting the activation of type I IFN responses through either Toll-like receptor 3 or retinoic acid inducible gene I/melanoma differentiation-associated gene 5 pathways.
3. Papain-like proteinase (Replicase polyprotein 1ab, Severe acute respiratory syndrome-related coronavirus) down-regulates the activity of TRAF6 by deubiquitination.
  Evidence (PMID 31226023; Homo sapiens): Also, SARS-CoVPLPro catalyzed deubiquitination ofTNF-receptor-associatedfactor3(TRAF3)and TRAF6, thereby suppressing IFN-I and proinflammatory cytokines induced by TLR7 agonist
4. Papain-like proteinase (Replicase polyprotein 1ab, Severe acute respiratory syndrome-related coronavirus) down-regulates the activity of TRAF3 by deubiquitination.
  Evidence (PMID 31226023; Homo sapiens): Overexpressing PLPro of SARS-CoV or MERS-CoV significantly reduced the expression of IFN-β and proinflammatory cytokines in MDA5-stimulated 293T cells (83).Also, SARS-CoVPLPro catalyzed deubiquitination of TNF-receptor-associated factor3 (TRAF3) and TRAF6, thereby suppressing IFN-I and proinflammatory cytokines induced by TLR7 agonist (63). The deubiquitinating activity of SARS-CoV PLPro also suppressed a constitutively active phosphomimetic IRF3, suggesting its involvement in the postactivation signaling of IRF3
5. Papain-like proteinase (Replicase polyprotein 1ab, Severe acute respiratory syndrome-related coronavirus) down-regulates the activity of IRF3 by deubiquitination.
  Evidence (PMID 25481026; Homo sapiens): Here we show that PLpro also inhibits IRF3 activation at a step after phosphorylation and that this inhibition is dependent on the de-ubiquitination (DUB) activity of PLpro. We found that PLpro is able to block the type I IFN induction of a constitutively active IRF3, but does not inhibit IRF3 dimerization, nuclear localization or DNA binding. However, inhibition of PLpro's DUB activity by mutagenesis blocked the IRF3 inhibition activity of PLpro, suggesting a role for IRF3 ubiquitination in induction of a type I IFN innate immune response.
6. 6 (ORF6 protein, Severe acute respiratory syndrome coronavirus 2) down-regulates the activity of KPNA2 by binding.
  Evidence (PMID 32979938; Homo sapiens): The results from Figure 1C suggest that ORF6 inhibits IFN-β production through IRF3 or a component downstream of IRF3. Thus, we examined the effect of ORF6 on IRF3 nuclear translocation. Upon poly(I:C) treatment, IRF3 translocated to the cell nucleus in the absence of ORF6, whereas the expression of ORF6 blocked its nuclear translocation (Figure 2D). Karyopherin α 1–6 (KPNA1–6) are importing factors for nuclear translocation of cargos, including IRF3, IRF7, and STAT1 (Chook and Blobel, 2001). Co-immunoprecipitation showed that ORF6 selectively interacted with KPNA2, but not the other KPNAs (Figure 2E), suggesting that ORF6 inhibits IFN-β production by binding to KPNA2 to block IRF3 nuclear translocation (Figure 2F).
7. Non-structural protein 6 (Replicase polyprotein 1ab, Severe acute respiratory syndrome coronavirus 2) down-regulates the activity of TBK1 by binding.
  Evidence (PMID 32979938; Homo sapiens): We use unbiased screening to identify SARS-CoV-2 proteins that antagonize type I interferon (IFN-I) response. We found three proteins that antagonize IFN-I production via distinct mechanisms: nonstructural protein 6 (nsp6) binds TANK binding kinase 1 (TBK1) to suppress interferon regulatory factor 3 (IRF3) phosphorylation, nsp13 binds and blocks TBK1 phosphorylation, and open reading frame 6 (ORF6) binds importin Karyopherin α 2 (KPNA2) to inhibit IRF3 nuclear translocation. the results indicate that (1) nsp6 binds to TBK1 without affecting TBK1 phosphorylation, but the nsp6/TBK1 interaction decreases IRF3 phosphorylation, which leads to reduced IFN-β production; and (2) nsp13 binds and inhibits TBK1 phosphorylation, resulting in decreased IRF3 activation and IFN-β production (Figure 2F).
8. Helicase (Replicase polyprotein 1ab, Severe acute respiratory syndrome coronavirus 2) down-regulates the activity of TBK1 by binding.
  Evidence (PMID 32979938; Homo sapiens, HEK-293 cell): We use unbiased screening to identify SARS-CoV-2 proteins that antagonize type I interferon (IFN-I) response. We found three proteins that antagonize IFN-I production via distinct mechanisms: nonstructural protein 6 (nsp6) binds TANK binding kinase 1 (TBK1) to suppress interferon regulatory factor 3 (IRF3) phosphorylation, nsp13 binds and blocks TBK1 phosphorylation, and open reading frame 6 (ORF6) binds importin Karyopherin α 2 (KPNA2) to inhibit IRF3 nuclear translocation. the results indicate that (1) nsp6 binds to TBK1 without affecting TBK1 phosphorylation, but the nsp6/TBK1 interaction decreases IRF3 phosphorylation, which leads to reduced IFN-β production; and (2) nsp13 binds and inhibits TBK1 phosphorylation, resulting in decreased IRF3 activation and IFN-β production (Figure 2F).
9. S (Spike glycoprotein, Severe acute respiratory syndrome-related coronavirus) up-regulates the quantity of TNF (indirect).
  Evidence (PMID 17412287; Homo sapiens, macrophage): The ability of S-protein to induce TNF-a
10. S (Spike glycoprotein, Severe acute respiratory syndrome-related coronavirus) up-regulates the activity of PTGS2 by transcriptional regulation.
  Evidence (PMID 17267381; Homo sapiens): Spike protein of SARS‐CoV activated COX‐2 expression in a protein concentration‐dependent manner
11. N (Nucleoprotein, Severe acute respiratory syndrome-related coronavirus) up-regulates the activity of PTGS2 by transcriptional regulation.
  Evidence (PMID 16546436; Homo sapiens, HEK-293T cell): SARS-CoV N protein activates COX-2 promoter and induces COX-2 protein expression
12. N (Nucleoprotein, Severe acute respiratory syndrome-related coronavirus) down-regulates the activity of IRF3 (indirect).
  Evidence (PMID 17108024; Homo sapiens): The data presented here indicate that N protein inhibits interferon production, while ORF 3b and ORF 6 proteins are able to inhibit both interferon production and interferon signaling. IRF-3 activation is inhibited in cells that express ORF 3b, ORF 6, or N protein, and NF-κB is inhibited in cells expressing N protein.ORF 3b, ORF 6, and N proteins all effectively inhibit phosphorylation of IRF-3.SARS-CoV ORF 3b, ORF 6, and N proteins all inhibit activation of IRF-3 by phosphorylation and binding of IRF-3 to a promoter with IRF-3 binding sites.
13. N (Nucleoprotein, Severe acute respiratory syndrome-related coronavirus) down-regulates the activity of NfKb-p65/p50 (complex) (indirect).
  Evidence (PMID 17108024; Homo sapiens): The data presented here indicate that N protein inhibits interferon production, while ORF 3b and ORF 6 proteins are able to inhibit both interferon production and interferon signaling. IRF-3 activation is inhibited in cells that express ORF 3b, ORF 6, or N protein, and NF-κB is inhibited in cells expressing N protein.
14. N (Nucleoprotein, Severe acute respiratory syndrome-related coronavirus) represses the expression of Interferon-type-I (protein family) by transcriptional regulation (indirect).
  Evidence (PMID 17108024): The data presented here indicate that N protein inhibits interferon production, while ORF 3b and ORF 6 proteins are able to inhibit both interferon production and interferon signaling.
15. M (Membrane protein, Severe acute respiratory syndrome-related coronavirus) down-regulates the activity of IKK-complex (complex) by binding.
  Evidence (PMID 17705188; Chlorocebus aethiops): Together, these results indicate that SARS-CoV M suppresses NF-kappaB activity probably through a direct interaction with IKKbeta, resulting in lower Cox-2 expression.
16. M (Membrane protein, Severe acute respiratory syndrome-related coronavirus) down-regulates the activity of AKT (protein family) (indirect).
  Evidence (PMID 25271362; Homo sapiens, HEK-293FT cell): Consistent with our previous result, we detected a reduced phosphorylated PKB/Akt level and diminished PKB/Akt activity in mammalian cells expressing M-protein.
17. 3a (ORF3a protein, Severe acute respiratory syndrome-related coronavirus) up-regulates the activity of NLRP3 inflammasome (complex) (indirect).
  Evidence (PMID 30761102; Homo sapiens, HeLa cell): We found that the ion channel activity of SARS-CoV 3a protein is essential for activation of the NLRP3 inflammasome. In addition, both K+ efflux and mitochondrial ROS production are required for SARS-CoV 3a-mediated IL-1β secretion. In the case of SARS-CoV, the viroporin E forms forms Ca2+-permeable ion channels and activates the NLRP3 inflammasome.the 3a protein of SARS-CoV has the ability to induce the NLRP3 inflammasome activation by multiple mechanisms.
18. 3a (ORF3a protein, Severe acute respiratory syndrome-related coronavirus) down-regulates the quantity of IFNAR (complex) (indirect).
  Evidence (PMID 20020050; Homo sapiens): The 3a protein was found to induce serine phosphorylation within the IFN alpha-receptor subunit 1 (IFNAR1) degradation motif and to increase IFNAR1 ubiquitination. Confocal microscopic analysis showed increased translocation of IFNAR1 into the lysosomal compartment and flow cytometry showed reduced levels of IFNAR1 in 3a-expressing cells. These results provide further mechanistic details of the pro-apoptotic effects of the SARS-CoV 3a protein, and suggest a potential role for it in attenuating interferon responses and innate immunity.
19. 3b (ORF3b protein, Severe acute respiratory syndrome-related coronavirus) down-regulates the activity of IRF3 (indirect).
  Evidence (PMID 17108024; Homo sapiens): The data presented here indicate that N protein inhibits interferon production, while ORF 3b and ORF 6 proteins are able to inhibit both interferon production and interferon signaling. IRF-3 activation is inhibited in cells that express ORF 3b, ORF 6, or N protein, and NF-κB is inhibited in cells expressing N protein.ORF 3b, ORF 6, and N proteins all effectively inhibit phosphorylation of IRF-3.SARS-CoV ORF 3b, ORF 6, and N proteins all inhibit activation of IRF-3 by phosphorylation and binding of IRF-3 to a promoter with IRF-3 binding sites.
20. 3b (ORF3b protein, Severe acute respiratory syndrome-related coronavirus) represses the expression of Interferon-type-I (protein family) by transcriptional regulation (indirect).
  Evidence (PMID 17108024): The data presented here indicate that N protein inhibits interferon production, while ORF 3b and ORF 6 proteins are able to inhibit both interferon production and interferon signaling.
21. 6 (ORF6 protein, Severe acute respiratory syndrome-related coronavirus) down-regulates the activity of IRF3 (indirect).
  Evidence (PMID 17108024; Homo sapiens): The data presented here indicate that N protein inhibits interferon production, while ORF 3b and ORF 6 proteins are able to inhibit both interferon production and interferon signaling. IRF-3 activation is inhibited in cells that express ORF 3b, ORF 6, or N protein, and NF-κB is inhibited in cells expressing N protein.ORF 3b, ORF 6, and N proteins all effectively inhibit phosphorylation of IRF-3.SARS-CoV ORF 3b, ORF 6, and N proteins all inhibit activation of IRF-3 by phosphorylation and binding of IRF-3 to a promoter with IRF-3 binding sites.
22. 6 (ORF6 protein, Severe acute respiratory syndrome-related coronavirus) represses the expression of Interferon-type-I (protein family) by transcriptional regulation (indirect).
  Evidence (PMID 17108024): The data presented here indicate that N protein inhibits interferon production, while ORF 3b and ORF 6 proteins are able to inhibit both interferon production and interferon signaling.
23. 9b (ORF9b protein, Severe acute respiratory syndrome-related coronavirus) destabilizes TRAF3 (indirect).
  Evidence (PMID 25135833; Homo sapiens): SARS-coronavirus Open Reading frame-9b Suppresses Innate Immunity by Targeting Mitochondria and the MAVS/TRAF3/TRAF6 Signalosome. Acting on mitochondria, ORF-9b targets the mitochondrial-associated adaptor molecule MAVS signalosome by usurping PCBP2 and the HECT domain E3 ligase AIP4 to trigger the degradation of MAVS, TRAF3, and TRAF 6.
24. 9b (ORF9b protein, Severe acute respiratory syndrome-related coronavirus) destabilizes TRAF6 (indirect).
  Evidence (PMID 25135833; Homo sapiens): SARS-coronavirus Open Reading frame-9b Suppresses Innate Immunity by Targeting Mitochondria and the MAVS/TRAF3/TRAF6 Signalosome. Acting on mitochondria, ORF-9b targets the mitochondrial-associated adaptor molecule MAVS signalosome by usurping PCBP2 and the HECT domain E3 ligase AIP4 to trigger the degradation of MAVS, TRAF3, and TRAF 6.
25. 8a (ORF8a protein, Severe acute respiratory syndrome-related coronavirus) down-regulates the activity of IRF3 by binding.
  Evidence (PMID 29294448; Homo sapiens): Accessory proteins 8b and 8ab of severe acute respiratory syndrome coronavirus suppress the interferon signaling pathway by mediating ubiquitin-dependent rapid degradation of interferon regulatory factor 3.We also found that proteins 8b and 8ab could physically interact with IRF3. Overexpression of 8b and 8ab resulted in the reduction of poly (I:C)-induced IRF3 dimerization and inhibition of the IFN-β signaling pathway.
26. 8b (ORF8b protein, Severe acute respiratory syndrome-related coronavirus) down-regulates the activity of IRF3 by binding.
  Evidence (PMID 29294448; Homo sapiens): Accessory proteins 8b and 8ab of severe acute respiratory syndrome coronavirus suppress the interferon signaling pathway by mediating ubiquitin-dependent rapid degradation of interferon regulatory factor 3.We also found that proteins 8b and 8ab could physically interact with IRF3. This counteracting effect was partially mediated by protein 8b/8ab-induced degradation of IRF3 in a ubiquitin-proteasome-dependent manner. Taken together, we propose that SARS-CoV may exploit the unique functions of proteins 8b and 8ab as novel mechanisms to overcome the effect of IFN response during virus infection..
27. 8b (ORF8b protein, Severe acute respiratory syndrome-related coronavirus) up-regulates the activity of NLRP3 inflammasome (complex) by binding.
  Evidence (PMID 31231549; Homo sapiens): We found that ORF8b triggers robust NLRP3 inflammasome activation and IL-1β release. NLRP3 activation was accompanied by direct binding of ORF8b to the LRR domain of NLRP3.
28. PAMPs (stimulus) up-regulates TLRs (protein family) (indirect).
  Evidence (PMID 20404851; Homo sapiens): the discovery of Toll-like receptors (TLRs) in the mid-1990s showed that pathogen recognition by the innate immune system is instead actually specific, relying on germline-encoded pattern-recognition receptors (PRRs) that have evolved to detect components of foreign pathogens referred to as pathogen-associated molecular patterns (PAMPs)
29. PAMPs (stimulus) up-regulates the activity of NLRP3 inflammasome (complex) (indirect).
  Evidence (PMID 16037825): Among these sensors, members of the evolutionary conserved NLRs, together with AIM2 and pyrin, can assemble into a multimeric protein complex that is called the inflammasome (see poster).  An inflammasome assembles in response to a diverse range of pathogen-associated or danger-associated molecular patterns (PAMPs or DAMPs). The inflammasome platform leads to activation of caspase-1 through proximity-induced self-cleavage
30. TNF (Tumor necrosis factor) up-regulates AKT (protein family) (indirect).
  Evidence (PMID 11287630; Homo sapiens): Tumor necrosis factor (tnf) inhibited insulin-promoted tyrosine phosphorylation of irs-1 and activated the akt/protein kinase b serine-threonine kinase, a downstream target for phosphatidylinositol 3-kinase
31. TNF up-regulates the activity of NfKb-p65/p50 (complex) (indirect).
  Evidence (PMID 8530143; Homo sapiens): Data from our laboratory demonstrate that the TNF signal transduction pathway-mediating NF-kappa B activation involves two phospholipases, a phosphatidylcholine-specific phospholipase C (PC-PLC) and an endosomal acidic sphingomyelinase (aSMase). The aSMase activation by TNF is secondary to the generation of 1,2-diacylglycerol (DAG) produced by a TNF-responsive PC-PLC. SMase and its product ceramide induce degradation of the NF-kappa B inhibitor I kappa B as well as NF-kappa B activation.
32. TNF up-regulates Inflammation (phenotype) (indirect).
  Evidence (PMID 18231581; Homo sapiens): Induction and over-production of proinflammatory cytokines and chemokines, such as IL-6, IL-8, TNF-a and INF-c, were considered to be main mediators in the pathogenesis of SARS
33. TNF up-regulates the activity of Inflammation (phenotype) (indirect).
  Evidence (PMID 23685857; Homo sapiens): Tumor necrosis factor α (TNF-α, also known as cachectin) is a strong pro-inflammatory cytokine which plays an important role in the immune system during inflammation, cell proliferation, differentiation and apoptosis
34. TNF up-regulates the activity of PI3K (complex) (indirect).
  Evidence (PMID 10485710; Mus musculus): Tnf activates phosphatidylinositol-3-oh kinase (pi(3)k).
35. PTGS2 (Prostaglandin G/H synthase 2) up-regulates Inflammation (phenotype) (indirect).
  Evidence (PMID 32995789; Homo sapiens, HEK-293 cell): Given our finding that COX-2 signaling does not regulate viral entry or replication, the role of COX-2 induction upon SARS-CoV-2 infection remains an area for future investigation. Rather than directly affecting viral entry or replication, COX-2 induction may regulate the severe lung inflammation and injury seen in COVID-19 patients (35, 36), though it is unclear whether COX-2 would be beneficial, neutral, or detrimental to disease. COX-2 could enhance lung injury in COVID-19, as PGE2 has been reported to induce IL-1β and exacerbate lung injury in bone marrow transplant mice
36. KPNA2 (Importin subunit alpha-1) up-regulates the activity of IRF3 by relocalization.
  Evidence (PMID 32979938; Homo sapiens): The results from Figure 1C suggest that ORF6 inhibits IFN-β production through IRF3 or a component downstream of IRF3. Thus, we examined the effect of ORF6 on IRF3 nuclear translocation. Upon poly(I:C) treatment, IRF3 translocated to the cell nucleus in the absence of ORF6, whereas the expression of ORF6 blocked its nuclear translocation (Figure 2D). Karyopherin α 1–6 (KPNA1–6) are importing factors for nuclear translocation of cargos, including IRF3, IRF7, and STAT1 (Chook and Blobel, 2001). Co-immunoprecipitation showed that ORF6 selectively interacted with KPNA2, but not the other KPNAs (Figure 2E), suggesting that ORF6 inhibits IFN-β production by binding to KPNA2 to block IRF3 nuclear translocation (Figure 2F).
37. TRAF3 (TNF receptor-associated factor 3) up-regulates the activity of TBK1 by binding.
  Evidence (PMID 24622840; Homo sapiens): MAVS also interacts with STING that locates at the ER (endoplasmic reticulum), and induces the ubiquitination and dimerization of STING. The activated STING recruits TBK1 and IRF3 and contributes to the phosphorylation of IRF3 mediated by TBK1.
38. TRAF3 up-regulates the activity of MAP3K7 by ubiquitination.
  Evidence (PMID 26882989; Homo sapiens): Biological investigations demonstrated that TRAF3 activates TAK1 protein kinase activity via a direct binding to TAK1, then the RING finger of TRAF3 ubiquitinates TAK1, leading to TAK1 phosphorylation and activation. TRAF3 activates TAK1 through ubiquitination.
39. IRF3 (Interferon regulatory factor 3) increases the expression of Interferon-type-I (protein family) by transcriptional regulation (indirect).
  Evidence (PMID 20610653; Mus musculus): Type 1 IFNs are induced in a cell type-specific manner through Toll-like receptor and RIG-I-like receptor pathways, both of which activate interferon regulatory factors (IRFs) and nuclear factor _B (NF-_B) transcription factors.
40. IRF3 up-regulates Immune_response (phenotype) (indirect).
  Evidence (PMID 12692549; Homo sapiens): The transcription factors interferon regulatory factor 3 (IRF3) and NF-B are required for the expression of many genes involved in the innate immune response.
41. TBK1 (Serine/threonine-protein kinase TBK1) up-regulates the activity of IRF3 by phosphorylation at Ser405 (SHPLSLTsDQYKAYL), Ser396 (NTVDLHIsNSHPLSL), Ser386 (ARVGGASsLENTVDL), Ser398 (VDLHISNsHPLSLTS), Ser402 (ISNSHPLsLTSDQYK), Ser385 (MARVGGAsSLENTVD), Thr404 (NSHPLSLtSDQYKAY).
  Evidence (PMID 18440553; in vitro): Virus-induced phosphoactivation of irf-3, thought to be mediated directly or indirectly by ikk? And/or tbk1 occurs in the c-terminal region of irf-3 at seven ser/thr residues, 385sslentvdlhisnshplslts405 (fig. 1a).Within This region, irf-3 has two phosphorylation sites: site 1 includes ser385 and ser386, whereas site 2 includes ser396, ser398, ser402, ser405, and thr404.
  Evidence (PMID 14679297; Homo sapiens, T-lymphocyte): We show that purified recombinant ikk-epsilon and tbk1 directly phosphorylate the critical serine residues in irf3 allowing its translocation into the nucleus and production of interferon type i.
  Evidence (PMID 24622840; Homo sapiens): STING recruits TBK1 and IKKε and forms the TBK1-IKKε complex via the association with TRAF3. The TBK1 complex induces the phosphorylation, dimerization, and nuclear translocation of IRF3.
42. TBK1 up-regulates AKT (protein family) by phosphorylation at Ser473 (RPHFPQFsYSASGTA).
  Evidence (PMID 21329883; Homo sapiens): Upon mitogen stimulation, triggering of the innate immune response, re-exposure to glucose, or oncogene activation, tbk1 is recruited to the exocyst, where it activates akt. Akt is a direct tbk1 substrate that connects tbk1 to prosurvival signaling.
43. TBK1 up-regulates the activity of NfKb-p65/p50 (complex) by phosphorylation.
  Evidence (PMID 15489227; Homo sapiens): Constitutive and interleukin-1-inducible Phosphorylation of p65 NF-{kappa}B at Serine 536 Is Mediated by Multiple Protein Kinases Including I{kappa}B Kinase (IKK)-{alpha}, IKK{beta}, IKK{epsilon}, TRAF Family Member-Associated (TANK)-binding Kinase 1 (TBK1). Overexpressed ikkepsilon and tbk1 phosphorylate ser-536 in vivo and in vitro.
44. TBK1 down-regulates the activity of RIPK1 by phosphorylation at Thr189 (TAKKNGGtLYYMAPE).
  Evidence (PMID 30146158; Homo sapiens): Our data clearly indicate that TBK1 can directly phosphorylate RIPK1 at T189. TBK1 inhibits RIPK1 by direct phosphorylation.
45. TRAF6 (TNF receptor-associated factor 6) up-regulates the activity of TRAF6 by ubiquitination.
  Evidence (PMID 18758450; Homo sapiens): Here we report that the ubiquitin ligase (e3) traf6 interacts with a consensus motif present in tbetari. The tbetari-traf6 interaction is required for tgf-beta-induced autoubiquitylation of traf6 and subsequent activation of the tak1-p38/jnk pathway, which leads to apoptosis.
  Evidence (PMID 17135271; Homo sapiens, HEK-293 cell): These data establish a signaling cascade in which regulated site-specific Lys-63-linked TRAF6 auto-ubiquitination is the critical upstream mediator of IKK.
46. TRAF6 up-regulates TICAM1 by polyubiquitination.
  Evidence (PMID 20047764; Homo sapiens): Here, we show that the TRAF family proteins directly bind TICAM-1 and demonstrate that TRAF2 and TRAF6 bind different sites of the N-terminal TICAM-1 and accelerate its polyubiquitination. we speculate that polyubiquitination of TICAM-1 by TRAF2 and TRAF6 is required for TICAM-1 to induce IRF-3 and NF-κB activation. This is supported by the observation that polyubiquitination of TICAM-1 was required for TRAF3-binding to TICAM-1
47. TRAF6 up-regulates the activity of MAP3K7 by ubiquitination at Lys34 (NFEEIDYkEIEVEEV).
  Evidence (PMID 18758450; Homo sapiens): Intriguingly, TGF-beta-induced TRAF6-mediated Lys 63-linked polyubiquitylation of TAK1 Lys 34 correlates with TAK1 activation. Our data show that TGF-beta specifically activates TAK1 through interaction of TbetaRI with TRAF6, whereas activation of Smad2 is not dependent on TRAF6.
48. NfKb-p65/p50 (complex: NFKB1, RELA) increases the expression of Interferon-type-I (protein family) by transcriptional regulation (indirect).
  Evidence (PMID 20610653; Mus musculus): Type 1 IFNs are induced in a cell type-specific manner through Toll-like receptor and RIG-I-like receptor pathways, both of which activate interferon regulatory factors (IRFs) and nuclear factor _B (NF-_B) transcription factors.
49. NfKb-p65/p50 (complex) increases the expression of NLRP3 inflammasome (complex) by transcriptional regulation (indirect).
  Evidence (PMID 28531279; Homo sapiens): The activation of NLRP3 inflammasomes in macrophages requires two stimuli. The first signal, called priming, is provided by an inflammatory stimulus such as TLRs and TNF-α receptor (TNFR) that leads to NF-κB-mediated NLRP3 expression and post-translational modifications of NLRP3
50. NfKb-p65/p50 (complex) increases the expression of PTGS2 (indirect).
  Evidence (PMID 17705188; Homo sapiens): Inflammatory stimuli can activate IkappaB kinase (IKK) signalsome and subsequently the nuclear factor kappa B (NF-kappaB), which influences gene expression of cyclooxygenase-2 (Cox-2) along with other transcription factors.
51. NfKb-p65/p50 (complex) increases the expression of TNF by transcriptional regulation (indirect).
  Evidence (PMID 20219869; Homo sapiens, skeletal muscle): Once in the nucleus, NF-kB can induce the transcription of iNOS, TNF-alpha, and IL-1, which may then promote further NF-kB activation, as well as elevate the expression of other inflammatory mediators such as CCL2 and IL-6.
52. NfKb-p65/p50 (complex) up-regulates Inflammation (phenotype) (indirect).
  Evidence (PMID 25309941): Following GSK3β activation, NF-κB is translocated from the cytoplasm to the nucleus and binds transcriptional sites with CBP leading to an increase in the transcription of pro-inflammatory cytokines (IL-1β, TNF-α, and IL-6).
  Evidence (PMID 24168260; Homo sapiens): NF-κB, which can be activated by mitogen-activated protein kinases (MAPKs) (12), is responsible for the transcription of inflammatory factors and profibrotic cytokines, which promote an inflammatory response and fibrosis
  Evidence (PMID 20457564; Homo sapiens): The nuclear factor NF-kappaB pathway has long been considered a prototypical proinflammatory signaling pathway, largely based on the role of NF-kappaB in the expression of proinflammatory genes including cytokines, chemokines, and adhesion molecules.
53. NfKb-p65/p50 (complex) increases the expression of CCL2 by transcriptional regulation (indirect).
  Evidence (PMID 20219869; Homo sapiens, skeletal muscle): Once in the nucleus, NF-kB can induce the transcription of iNOS, TNF-alpha, and IL-1, which may then promote further NF-kB activation, as well as elevate the expression of other inflammatory mediators such as CCL2 and IL-6.

Genes: 3a, 3b, 6, 8a, 8b, 9b, AKT1, AKT2, AKT3, CASP1, CCL2, CHUK, EIF2AK2, IFNA1, IFNA10, IFNA14, IFNA16, IFNA17, IFNA2, IFNA21, IFNA4, IFNA5, IFNA6, IFNA7, IFNA8, IFNAR1, IFNAR2, IFNB1, IFNK, IFNW1, IKBKB, IKBKG, IL18, IL1B, IRF3, IRF9, JAK1, KPNA2, M, MAP3K7, MYD88, N, NFKB1, NLRP3, PIK3CA, PIK3R1, PTGS2, PYCARD, RELA, RIPK1, S, STAT1, STAT2, TBK1, TICAM1, TLR1, TLR10, TLR2, TLR3, TLR4, TLR5, TLR6, TLR7, TLR8, TLR9, TNF, TRAF3, TRAF6, TYK2, rep

Pathway: SARS-CoV INFLAMMATORY RESPONSE (part 1 of 2)
SIGNOR pathway: SIGNOR-SCIRView

An innate immune response against SARS-CoV infection is triggered by the recognition of pathogen-associated molecular patterns (PAMPs, dsRNA) by pattern recognition receptors (PRRs), such as Toll-like receptors (TLRs) and RIG-I-like receptors (RLRs). Activated receptors recruit adaptor proteins, which trigger the activation of multiple kinases, ultimately activating transcription factors including interferon regulatory factor3 (IRF3) and nuclear factor kappa- light-chain-enhancer of activated B cells (NF-κB). NF-kB promotes the production of type I interferons (IFN-I), which are released and bind the IFN-α/β receptor (IFNAR) expressed on the surface of other cells. This inflammatory response to SARS-CoV infection represents the first line defense against the virus. Coronaviruses interfere with several steps of the immune response, including RNA sensing, type I IFN production and IFN dependent signaling.